Dianteisoheptadecanoylphosphatidylglycerophosphate (cpd15717) in ModelSEED biochemistry

formula C40H78O13P2, charge -2, mass 828.0

Formed in:
- Glycerol-3-phosphate + CDP-1,2-dianteisoheptadecanoylglycerol <=> CMP + Dianteisoheptadecanoylphosphatidylglycerophosphate (rxn10260, EC 2.7.8.5)
Consumed in:
- H2O + Dianteisoheptadecanoylphosphatidylglycerophosphate <=> Phosphate + H+ + Dianteisoheptadecanoylphosphatidylglycerol (rxn10266, EC 3.1.3.27)